# L-lactate dehydrogenase A chain (gene LDHA, UniProt P00338, HMDBP03579, locus 11p15.4); also called Cell proliferation-inducing gene 19 protein, LDH muscle subunit, LDH-A, LDH-M, Renal carcinoma antigen NY-REN-59

Organism: Homo sapiens
EC: 1.1.1.27, 1.1.1.-
Location: Cytoplasm
General function: Involved in oxidoreductase activity, acting on the CH-OH group of donors, NAD or NADP as acceptor
Domains: Ldh_1_C (PF02866), Ldh_1_N (PF00056)

## Reactions
reaction R00703 (experimental data)
reaction R01000 (experimental data)
reaction R03104 (experimental data)

## Pathways
Cysteine and methionine metabolism (map00270); Glutaminolysis and Cancer (SMP02298); Glycolysis / Gluconeogenesis (map00010); HIF-1 signaling pathway (map04066); Propanoate metabolism (map00640); pyruvate fermentation to lactate; Pyruvate metabolism (map00620)

## Associated metabolites
Niacinamide (PMID 17139284, 17016423, 10592235); L-Lactic acid; NAD; Pyruvic acid; NADH; Hydrogen Ion; 2-Hydroxybutyric acid; 2-Ketobutyric acid; 3-Mercaptolactic acid; 3-Mercaptopyruvic acid

## Gene Ontology
Biological process: cellular carbohydrate metabolic process; pyruvate metabolic process; glycolysis; cellular response to extracellular stimulus
Cellular component: mitochondrion; cytosol; flagellum
Component: cytoplasm; intracellular part; cell part
Function: oxidoreductase activity, acting on ch-oh group of donors; oxidoreductase activity, acting on the ch-oh group of donors, nad or nadp as acceptor; lactate dehydrogenase activity; l-lactate dehydrogenase activity; catalytic activity; oxidoreductase activity
Molecular function: L-lactate dehydrogenase activity; nucleotide binding
Process: glycolysis; glucose catabolic process; oxidation reduction; glucose metabolic process; hexose metabolic process; monosaccharide metabolic process; alcohol metabolic process; small molecule metabolic process; cellular carbohydrate metabolic process; carbohydrate metabolic process; primary metabolic process; metabolic process

## References
PMID 14702039, PMID 15489334, PMID 15592455, PMID 19608861, PMID 19690332, PMID 19413330, PMID 18083107, PMID 10508479, PMID 11276087, PMID 3838278, PMID 3000353, PMID 1953713, PMID 1959923, PMID 2334430, PMID 1445373, PMID 7908613